MNXR193213: reaction in the MetaNetX namespace

Reaction: CuII-phytate = 1D-myo-inositol hexakisphosphate + Cu(2+)
Mass and charge balanced.
Compounds:
- CuII-phytate (MNXM1132370; metacycM:CPD-23451), C6H6CuO24P6, charge -10, SMILES O=P([O-])([O-])O[C@@H]1[C@@H](OP(=O)([O-])[O-])[C@@H](OP(=O)([O-])[O-])[C@@H](OP(=O)([O-])O[Cu+])[C@H](OP(=O)([O-])[O-])[C@H]1OP(=O)([O-])[O-]
- 1D-myo-inositol hexakisphosphate (MNXM1364235; chebi:58130), C6H6O24P6, charge -12, SMILES O=P([O-])([O-])O[C@H]1[C@H](OP(=O)([O-])[O-])[C@@H](OP(=O)([O-])[O-])[C@H](OP(=O)([O-])[O-])[C@@H](OP(=O)([O-])[O-])[C@H]1OP(=O)([O-])[O-]
- Cu(2+) (MNXM731166; chebi:29036), Cu, charge 2, SMILES [Cu+2]

The same reaction in each source database:
- MetaCyc RXN-21551: phytate + Cu2+ => CuII-phytate
